PNMT (Homo sapiens): relations recorded in KEGG
The pairs below are inferred automatically from reactions and complexes. Any citations are for those, not for the pair itself.

PNMT catalyses a step that follows the step catalysed by GNMT; INMT.
PNMT catalyses a step that precedes the step catalysed by GNMT; INMT.